MNXR119091: reaction in the MetaNetX namespace

Reaction: aminopyrrolnitrin + NAD(P)H + O2 = N-[2-chloro-6-(4-chloro-1H-pyrrol-3-yl)phenyl]hydroxylamine + NAD(P) + H2O
Not balanced or not checked.
Compounds:
- aminopyrrolnitrin (MNXM10692; chebi:85786), C10H8Cl2N2, charge 0, SMILES NC1=C(C2=CNC=C2Cl)C=CC=C1Cl
- NAD(P)H (MNXM162231; metacycM:NADH-P-OR-NOP), C21H26N7O14P2*, charge -2, SMILES [*]O[C@@H]1[C@H](O)[C@@H](COP(=O)([O-])OP(=O)([O-])OC[C@H]2O[C@@H](N3C=CCC(C(N)=O)=C3)[C@H](O)[C@@H]2O)O[C@H]1N1C=NC2=C1N=CN=C2N
- O2 (MNXM735438; chebi:15379), O2, charge 0, SMILES O=O
- N-[2-chloro-6-(4-chloro-1H-pyrrol-3-yl)phenyl]hydroxylamine (MNXM1100595; metacycM:CPD-15917), C10H8Cl2N2O, charge 0, SMILES ONC1=C(Cl)C=CC=C1C1=CNC=C1Cl
- NAD(P) (MNXM137; metacycM:NAD-P-OR-NOP), C21H25N7O14P2*, charge -1, SMILES [*]O[C@@H]1[C@H](O)[C@@H](COP(=O)([O-])OP(=O)([O-])OC[C@H]2O[C@@H]([N+]3=CC=CC(C(N)=O)=C3)[C@H](O)[C@@H]2O)O[C@H]1N1C=NC2=C(N)N=CN=C21
- H2O (WATER; mnx:WATER), H2O, charge 0, SMILES [H]O[H]

The same reaction in each source database:
- MetaCyc RXN-15032: aminopyrrolnitrin + dioxygen + NAD(P)H + H+ => N-[2-chloro-6-(4-chloro-1H-pyrrol-3-yl)phenyl]hydroxylamine + NAD(P)+ + H2O
- ModelSEED rxn41326: O2 + H+ + 3-chloro-4-(2-amino-3-chlorophenyl)pyrrole + NADH-P-OR-NOP = H2O + NAD-P-OR-NOP + N-[2-chloro-6-(4-chloro-1H-pyrrol-3-yl)phenyl]hydroxylamine
